Subunit: H4C4 (part 3 of 5)
Organism: Homo sapiens

Complexes listed under this subunit:
- Nucleosome: H3Y1, H4C1, H2BC20P, H2AJ [SIGNOR]
- Nucleosome: H3Y2, H2AX, H4C1, H2BC20P [SIGNOR]
- Nucleosome: H3Y2, H4C1, H2BC20P, H2AJ [SIGNOR]
- Nucleosome: H2AX, H4C1, H3C1, H2BC20P [SIGNOR]
- Nucleosome: H4C1, H3C1, H2BC20P, H2AJ [SIGNOR]
- Nucleosome: H2AX, H4C1, H3-4, H2BC20P [SIGNOR]
- Nucleosome: H4C1, H3-4, H2BC20P, H2AJ [SIGNOR]
- Nucleosome: H2AX, H4C1, H3-7, H2BC20P [SIGNOR]
- Nucleosome: H4C1, H3-7, H2BC20P, H2AJ [SIGNOR]
- Nucleosome: H2AX, H4C1, H2BC20P, H3-5 [SIGNOR]
- Nucleosome: H4C1, H2BC20P, H3-5, H2AJ [SIGNOR]
- Nucleosome: H2AC11, H3Y1, H4C1, H2BW1 [SIGNOR]
- Nucleosome: H3Y1, H4C1, H2AC20, H2BW1 [SIGNOR]
- Nucleosome: H3Y1, H4C1, H2AC18, H2BW1 [SIGNOR]
- Nucleosome: H3Y1, H4C1, H2AC25, H2BW1 [SIGNOR]
- Nucleosome: H3Y1, H4C1, H2BW1, H2AC21 [SIGNOR]
- Nucleosome: H3Y1, H4C1, H2BW1, H2AC12 [SIGNOR]
- Nucleosome: H3Y1, H4C1, H2BW1, H2AC14 [SIGNOR]
- Nucleosome: H2AC11, H3Y2, H4C1, H2BW1 [SIGNOR]
- Nucleosome: H3Y2, H4C1, H2AC20, H2BW1 [SIGNOR]
- Nucleosome: H3Y2, H4C1, H2AC18, H2BW1 [SIGNOR]
- Nucleosome: H3Y2, H4C1, H2AC25, H2BW1 [SIGNOR]
- Nucleosome: H3Y2, H4C1, H2BW1, H2AC21 [SIGNOR]
- Nucleosome: H3Y2, H4C1, H2BW1, H2AC12 [SIGNOR]
- Nucleosome: H3Y2, H4C1, H2BW1, H2AC14 [SIGNOR]
- Nucleosome: H2AC11, H4C1, H3C1, H2BW1 [SIGNOR]
- Nucleosome: H4C1, H3C1, H2AC20, H2BW1 [SIGNOR]
- Nucleosome: H4C1, H3C1, H2AC18, H2BW1 [SIGNOR]
- Nucleosome: H4C1, H3C1, H2AC25, H2BW1 [SIGNOR]
- Nucleosome: H4C1, H3C1, H2BW1, H2AC21 [SIGNOR]
- Nucleosome: H4C1, H3C1, H2BW1, H2AC12 [SIGNOR]
- Nucleosome: H4C1, H3C1, H2BW1, H2AC14 [SIGNOR]
- Nucleosome: H2AC4, H4C1, H3-3A, H2BW1 [SIGNOR]
- Nucleosome: H2AZ1, H4C1, H3-3A, H2BW1 [SIGNOR]
- Nucleosome: H2AB1, H4C1, H3-3A, H2BW1 [SIGNOR]
- Nucleosome: H2AB2, H4C1, H3-3A, H2BW1 [SIGNOR]
- Nucleosome: H2AC7, H4C1, H3-3A, H2BW1 [SIGNOR]
- Nucleosome: H4C1, H3-3A, H2AZ2, H2BW1 [SIGNOR]
- Nucleosome: H4C1, H3-3A, H2BW1, H2AC6 [SIGNOR]
- Nucleosome: H4C1, H3-3A, H2BW1, H2AC1 [SIGNOR]
- Nucleosome: H2AC11, H4C1, H3-4, H2BW1 [SIGNOR]
- Nucleosome: H4C1, H3-4, H2AC20, H2BW1 [SIGNOR]
- Nucleosome: H4C1, H3-4, H2AC18, H2BW1 [SIGNOR]
- Nucleosome: H4C1, H3-4, H2AC25, H2BW1 [SIGNOR]
- Nucleosome: H4C1, H3-4, H2BW1, H2AC21 [SIGNOR]
- Nucleosome: H4C1, H3-4, H2BW1, H2AC12 [SIGNOR]
- Nucleosome: H4C1, H3-4, H2BW1, H2AC14 [SIGNOR]
- Nucleosome: H2AC11, H4C1, H3-7, H2BW1 [SIGNOR]
- Nucleosome: H4C1, H2AC20, H3-7, H2BW1 [SIGNOR]
- Nucleosome: H4C1, H3-7, H2AC18, H2BW1 [SIGNOR]
- Nucleosome: H4C1, H3-7, H2AC25, H2BW1 [SIGNOR]
- Nucleosome: H4C1, H3-7, H2BW1, H2AC21 [SIGNOR]
- Nucleosome: H4C1, H3-7, H2BW1, H2AC12 [SIGNOR]
- Nucleosome: H4C1, H3-7, H2BW1, H2AC14 [SIGNOR]
- Nucleosome: H2AC11, H4C1, H3-5, H2BW1 [SIGNOR]
- Nucleosome: H4C1, H2AC20, H3-5, H2BW1 [SIGNOR]
- Nucleosome: H4C1, H2AC18, H3-5, H2BW1 [SIGNOR]
- Nucleosome: H4C1, H3-5, H2AC25, H2BW1 [SIGNOR]
- Nucleosome: H4C1, H3-5, H2BW1, H2AC21 [SIGNOR]
- Nucleosome: H4C1, H3-5, H2BW1, H2AC12 [SIGNOR]
- Nucleosome: H4C1, H3-5, H2BW1, H2AC14 [SIGNOR]
- Nucleosome: H2AC4, H4C1, H3C15, H2BW1 [SIGNOR]
- Nucleosome: H2AZ1, H4C1, H3C15, H2BW1 [SIGNOR]
- Nucleosome: H2AB1, H4C1, H3C15, H2BW1 [SIGNOR]
- Nucleosome: H2AB2, H4C1, H3C15, H2BW1 [SIGNOR]
- Nucleosome: H2AC7, H4C1, H3C15, H2BW1 [SIGNOR]
- Nucleosome: H4C1, H3C15, H2AZ2, H2BW1 [SIGNOR]
- Nucleosome: H4C1, H3C15, H2BW1, H2AC6 [SIGNOR]
- Nucleosome: H4C1, H3C15, H2BW1, H2AC1 [SIGNOR]
- Nucleosome: H2AC4, H3Y1, H4C1, H2BC26 [SIGNOR]
- Nucleosome: H2AZ1, H3Y1, H4C1, H2BC26 [SIGNOR]
- Nucleosome: H2AB1, H3Y1, H4C1, H2BC26 [SIGNOR]
- Nucleosome: H2AB2, H3Y1, H4C1, H2BC26 [SIGNOR]
- Nucleosome: H3Y1, H2AC7, H4C1, H2BC26 [SIGNOR]
- Nucleosome: H3Y1, H4C1, H2AZ2, H2BC26 [SIGNOR]
- Nucleosome: H3Y1, H4C1, H2BC26, H2AC6 [SIGNOR]
- Nucleosome: H3Y1, H4C1, H2BC26, H2AC1 [SIGNOR]
- Nucleosome: H2AC4, H3Y2, H4C1, H2BC26 [SIGNOR]
- Nucleosome: H2AZ1, H3Y2, H4C1, H2BC26 [SIGNOR]
- Nucleosome: H2AB1, H3Y2, H4C1, H2BC26 [SIGNOR]
- Nucleosome: H2AB2, H3Y2, H4C1, H2BC26 [SIGNOR]
- Nucleosome: H3Y2, H2AC7, H4C1, H2BC26 [SIGNOR]
- Nucleosome: H3Y2, H4C1, H2AZ2, H2BC26 [SIGNOR]
- Nucleosome: H3Y2, H4C1, H2BC26, H2AC6 [SIGNOR]
- Nucleosome: H3Y2, H4C1, H2BC26, H2AC1 [SIGNOR]
- Nucleosome: H2AC4, H4C1, H3C1, H2BC26 [SIGNOR]
- Nucleosome: H2AZ1, H4C1, H3C1, H2BC26 [SIGNOR]
- Nucleosome: H2AB1, H4C1, H3C1, H2BC26 [SIGNOR]
- Nucleosome: H2AB2, H4C1, H3C1, H2BC26 [SIGNOR]
- Nucleosome: H2AC7, H4C1, H3C1, H2BC26 [SIGNOR]
- Nucleosome: H4C1, H3C1, H2AZ2, H2BC26 [SIGNOR]
- Nucleosome: H4C1, H3C1, H2BC26, H2AC6 [SIGNOR]
- Nucleosome: H4C1, H3C1, H2BC26, H2AC1 [SIGNOR]
- Nucleosome: H2AX, H4C1, H3-3A, H2BC26 [SIGNOR]
- Nucleosome: H4C1, H3-3A, H2BC26, H2AJ [SIGNOR]
- Nucleosome: H2AC4, H4C1, H3-4, H2BC26 [SIGNOR]
- Nucleosome: H2AZ1, H4C1, H3-4, H2BC26 [SIGNOR]
- Nucleosome: H2AB1, H4C1, H3-4, H2BC26 [SIGNOR]
- Nucleosome: H2AB2, H4C1, H3-4, H2BC26 [SIGNOR]
- Nucleosome: H2AC7, H4C1, H3-4, H2BC26 [SIGNOR]
- Nucleosome: H4C1, H3-4, H2AZ2, H2BC26 [SIGNOR]
- Nucleosome: H4C1, H3-4, H2BC26, H2AC6 [SIGNOR]
- Nucleosome: H4C1, H3-4, H2BC26, H2AC1 [SIGNOR]
- Nucleosome: H2AC4, H4C1, H3-7, H2BC26 [SIGNOR]
- Nucleosome: H2AZ1, H4C1, H3-7, H2BC26 [SIGNOR]
- Nucleosome: H2AB1, H4C1, H3-7, H2BC26 [SIGNOR]
- Nucleosome: H2AB2, H4C1, H3-7, H2BC26 [SIGNOR]
- Nucleosome: H2AC7, H4C1, H3-7, H2BC26 [SIGNOR]
- Nucleosome: H4C1, H3-7, H2AZ2, H2BC26 [SIGNOR]
- Nucleosome: H4C1, H3-7, H2BC26, H2AC6 [SIGNOR]
- Nucleosome: H4C1, H3-7, H2BC26, H2AC1 [SIGNOR]
- Nucleosome: H2AC4, H4C1, H3-5, H2BC26 [SIGNOR]
- Nucleosome: H2AZ1, H4C1, H3-5, H2BC26 [SIGNOR]
- Nucleosome: H2AB1, H4C1, H3-5, H2BC26 [SIGNOR]
- Nucleosome: H2AB2, H4C1, H3-5, H2BC26 [SIGNOR]
- Nucleosome: H2AC7, H4C1, H3-5, H2BC26 [SIGNOR]
- Nucleosome: H4C1, H3-5, H2AZ2, H2BC26 [SIGNOR]
- Nucleosome: H4C1, H3-5, H2BC26, H2AC6 [SIGNOR]
- Nucleosome: H4C1, H3-5, H2BC26, H2AC1 [SIGNOR]
- Nucleosome: H2AX, H4C1, H3C15, H2BC26 [SIGNOR]
- Nucleosome: H4C1, H3C15, H2BC26, H2AJ [SIGNOR]
- Nucleosome: H2AC11, H3Y1, H4C1, H2BC9 [SIGNOR]
- Nucleosome: H3Y1, H4C1, H2AC20, H2BC9 [SIGNOR]
- Nucleosome: H3Y1, H4C1, H2AC18, H2BC9 [SIGNOR]
- Nucleosome: H3Y1, H4C1, H2AC25, H2BC9 [SIGNOR]
- Nucleosome: H3Y1, H4C1, H2AC21, H2BC9 [SIGNOR]
- Nucleosome: H3Y1, H4C1, H2BC9, H2AC12 [SIGNOR]
- Nucleosome: H3Y1, H4C1, H2BC9, H2AC14 [SIGNOR]
- Nucleosome: H2AC11, H3Y2, H4C1, H2BC9 [SIGNOR]
- Nucleosome: H3Y2, H4C1, H2AC20, H2BC9 [SIGNOR]
- Nucleosome: H3Y2, H4C1, H2AC18, H2BC9 [SIGNOR]
- Nucleosome: H3Y2, H4C1, H2AC25, H2BC9 [SIGNOR]
- Nucleosome: H3Y2, H4C1, H2AC21, H2BC9 [SIGNOR]
- Nucleosome: H3Y2, H4C1, H2BC9, H2AC12 [SIGNOR]
- Nucleosome: H3Y2, H4C1, H2BC9, H2AC14 [SIGNOR]
- Nucleosome: H2AC11, H4C1, H3C1, H2BC9 [SIGNOR]
- Nucleosome: H4C1, H3C1, H2AC20, H2BC9 [SIGNOR]
- Nucleosome: H4C1, H3C1, H2AC18, H2BC9 [SIGNOR]
- Nucleosome: H4C1, H3C1, H2AC25, H2BC9 [SIGNOR]
- Nucleosome: H4C1, H3C1, H2AC21, H2BC9 [SIGNOR]
- Nucleosome: H4C1, H3C1, H2BC9, H2AC12 [SIGNOR]
- Nucleosome: H4C1, H3C1, H2BC9, H2AC14 [SIGNOR]
- Nucleosome: H2AC4, H4C1, H3-3A, H2BC9 [SIGNOR]
- Nucleosome: H2AZ1, H4C1, H3-3A, H2BC9 [SIGNOR]
- Nucleosome: H2AB1, H4C1, H3-3A, H2BC9 [SIGNOR]
- Nucleosome: H2AB2, H4C1, H3-3A, H2BC9 [SIGNOR]
- Nucleosome: H2AC7, H4C1, H3-3A, H2BC9 [SIGNOR]
- Nucleosome: H4C1, H3-3A, H2AZ2, H2BC9 [SIGNOR]
- Nucleosome: H4C1, H3-3A, H2AC6, H2BC9 [SIGNOR]
- Nucleosome: H4C1, H3-3A, H2BC9, H2AC1 [SIGNOR]
- Nucleosome: H2AC11, H4C1, H3-4, H2BC9 [SIGNOR]
- Nucleosome: H4C1, H3-4, H2AC20, H2BC9 [SIGNOR]
- Nucleosome: H4C1, H3-4, H2AC18, H2BC9 [SIGNOR]
- Nucleosome: H4C1, H3-4, H2AC25, H2BC9 [SIGNOR]
- Nucleosome: H4C1, H3-4, H2AC21, H2BC9 [SIGNOR]
- Nucleosome: H4C1, H3-4, H2BC9, H2AC12 [SIGNOR]
- Nucleosome: H4C1, H3-4, H2BC9, H2AC14 [SIGNOR]
- Nucleosome: H2AC11, H4C1, H3-7, H2BC9 [SIGNOR]
- Nucleosome: H4C1, H2AC20, H3-7, H2BC9 [SIGNOR]
- Nucleosome: H4C1, H3-7, H2AC18, H2BC9 [SIGNOR]
- Nucleosome: H4C1, H3-7, H2AC25, H2BC9 [SIGNOR]
- Nucleosome: H4C1, H3-7, H2AC21, H2BC9 [SIGNOR]
- Nucleosome: H4C1, H3-7, H2BC9, H2AC12 [SIGNOR]
- Nucleosome: H4C1, H3-7, H2BC9, H2AC14 [SIGNOR]
- Nucleosome: H2AC11, H4C1, H3-5, H2BC9 [SIGNOR]
- Nucleosome: H4C1, H2AC20, H3-5, H2BC9 [SIGNOR]
- Nucleosome: H4C1, H2AC18, H3-5, H2BC9 [SIGNOR]
- Nucleosome: H4C1, H3-5, H2AC25, H2BC9 [SIGNOR]
- Nucleosome: H4C1, H3-5, H2AC21, H2BC9 [SIGNOR]
- Nucleosome: H4C1, H3-5, H2BC9, H2AC12 [SIGNOR]
- Nucleosome: H4C1, H3-5, H2BC9, H2AC14 [SIGNOR]
- Nucleosome: H2AC4, H4C1, H3C15, H2BC9 [SIGNOR]
- Nucleosome: H2AZ1, H4C1, H3C15, H2BC9 [SIGNOR]
- Nucleosome: H2AB1, H4C1, H3C15, H2BC9 [SIGNOR]
- Nucleosome: H2AB2, H4C1, H3C15, H2BC9 [SIGNOR]
- Nucleosome: H2AC7, H4C1, H3C15, H2BC9 [SIGNOR]
- Nucleosome: H4C1, H3C15, H2AZ2, H2BC9 [SIGNOR]
- Nucleosome: H4C1, H3C15, H2AC6, H2BC9 [SIGNOR]
- Nucleosome: H4C1, H3C15, H2BC9, H2AC1 [SIGNOR]
- Nucleosome: H2AC11, H3Y1, H4C1, H2BC1 [SIGNOR]
- Nucleosome: H3Y1, H4C1, H2AC20, H2BC1 [SIGNOR]
- Nucleosome: H3Y1, H4C1, H2AC18, H2BC1 [SIGNOR]
- Nucleosome: H3Y1, H4C1, H2AC25, H2BC1 [SIGNOR]
- Nucleosome: H3Y1, H4C1, H2AC21, H2BC1 [SIGNOR]
- Nucleosome: H3Y1, H4C1, H2BC1, H2AC12 [SIGNOR]
- Nucleosome: H3Y1, H4C1, H2BC1, H2AC14 [SIGNOR]
- Nucleosome: H2AC11, H3Y2, H4C1, H2BC1 [SIGNOR]
- Nucleosome: H3Y2, H4C1, H2AC20, H2BC1 [SIGNOR]
- Nucleosome: H3Y2, H4C1, H2AC18, H2BC1 [SIGNOR]
- Nucleosome: H3Y2, H4C1, H2AC25, H2BC1 [SIGNOR]
- Nucleosome: H3Y2, H4C1, H2AC21, H2BC1 [SIGNOR]
- Nucleosome: H3Y2, H4C1, H2BC1, H2AC12 [SIGNOR]
- Nucleosome: H3Y2, H4C1, H2BC1, H2AC14 [SIGNOR]
- Nucleosome: H2AC11, H4C1, H3C1, H2BC1 [SIGNOR]
- Nucleosome: H4C1, H3C1, H2AC20, H2BC1 [SIGNOR]
- Nucleosome: H4C1, H3C1, H2AC18, H2BC1 [SIGNOR]
- Nucleosome: H4C1, H3C1, H2AC25, H2BC1 [SIGNOR]
- Nucleosome: H4C1, H3C1, H2AC21, H2BC1 [SIGNOR]
- Nucleosome: H4C1, H3C1, H2BC1, H2AC12 [SIGNOR]
- Nucleosome: H4C1, H3C1, H2BC1, H2AC14 [SIGNOR]
- Nucleosome: H2AC4, H4C1, H3-3A, H2BC1 [SIGNOR]
- Nucleosome: H2AZ1, H4C1, H3-3A, H2BC1 [SIGNOR]
- Nucleosome: H2AB1, H4C1, H3-3A, H2BC1 [SIGNOR]
- Nucleosome: H2AB2, H4C1, H3-3A, H2BC1 [SIGNOR]
- Nucleosome: H2AC7, H4C1, H3-3A, H2BC1 [SIGNOR]
- Nucleosome: H4C1, H3-3A, H2AZ2, H2BC1 [SIGNOR]
- Nucleosome: H4C1, H3-3A, H2AC6, H2BC1 [SIGNOR]
- Nucleosome: H4C1, H3-3A, H2BC1, H2AC1 [SIGNOR]
- Nucleosome: H2AC11, H4C1, H3-4, H2BC1 [SIGNOR]
- Nucleosome: H4C1, H3-4, H2AC20, H2BC1 [SIGNOR]
- Nucleosome: H4C1, H3-4, H2AC18, H2BC1 [SIGNOR]
- Nucleosome: H4C1, H3-4, H2AC25, H2BC1 [SIGNOR]
- Nucleosome: H4C1, H3-4, H2AC21, H2BC1 [SIGNOR]
- Nucleosome: H4C1, H3-4, H2BC1, H2AC12 [SIGNOR]
- Nucleosome: H4C1, H3-4, H2BC1, H2AC14 [SIGNOR]
- Nucleosome: H2AC11, H4C1, H3-7, H2BC1 [SIGNOR]
- Nucleosome: H4C1, H2AC20, H3-7, H2BC1 [SIGNOR]
- Nucleosome: H4C1, H3-7, H2AC18, H2BC1 [SIGNOR]
- Nucleosome: H4C1, H3-7, H2AC25, H2BC1 [SIGNOR]
- Nucleosome: H4C1, H3-7, H2AC21, H2BC1 [SIGNOR]
- Nucleosome: H4C1, H3-7, H2BC1, H2AC12 [SIGNOR]
- Nucleosome: H4C1, H3-7, H2BC1, H2AC14 [SIGNOR]
- Nucleosome: H2AC11, H4C1, H3-5, H2BC1 [SIGNOR]
- Nucleosome: H4C1, H2AC20, H3-5, H2BC1 [SIGNOR]
- Nucleosome: H4C1, H2AC18, H3-5, H2BC1 [SIGNOR]
- Nucleosome: H4C1, H3-5, H2AC25, H2BC1 [SIGNOR]
- Nucleosome: H4C1, H3-5, H2AC21, H2BC1 [SIGNOR]
- Nucleosome: H4C1, H3-5, H2BC1, H2AC12 [SIGNOR]
- Nucleosome: H4C1, H3-5, H2BC1, H2AC14 [SIGNOR]
- Nucleosome: H2AC4, H4C1, H3C15, H2BC1 [SIGNOR]
- Nucleosome: H2AZ1, H4C1, H3C15, H2BC1 [SIGNOR]
- Nucleosome: H2AB1, H4C1, H3C15, H2BC1 [SIGNOR]
- Nucleosome: H2AB2, H4C1, H3C15, H2BC1 [SIGNOR]
- Nucleosome: H2AC7, H4C1, H3C15, H2BC1 [SIGNOR]
- Nucleosome: H4C1, H3C15, H2AZ2, H2BC1 [SIGNOR]
- Nucleosome: H4C1, H3C15, H2AC6, H2BC1 [SIGNOR]
- Nucleosome: H4C1, H3C15, H2BC1, H2AC1 [SIGNOR]
- Nucleosome: H2AC4, H3Y1, H4C1, H2BC15 [SIGNOR]
- Nucleosome: H2AZ1, H3Y1, H4C1, H2BC15 [SIGNOR]
- Nucleosome: H2AB1, H3Y1, H4C1, H2BC15 [SIGNOR]
- Nucleosome: H2AB2, H3Y1, H4C1, H2BC15 [SIGNOR]
- Nucleosome: H3Y1, H2AC7, H4C1, H2BC15 [SIGNOR]
- Nucleosome: H3Y1, H4C1, H2AZ2, H2BC15 [SIGNOR]
- Nucleosome: H3Y1, H4C1, H2AC6, H2BC15 [SIGNOR]
- Nucleosome: H3Y1, H4C1, H2AC1, H2BC15 [SIGNOR]
- Nucleosome: H2AC4, H3Y2, H4C1, H2BC15 [SIGNOR]
- Nucleosome: H2AZ1, H3Y2, H4C1, H2BC15 [SIGNOR]
- Nucleosome: H2AB1, H3Y2, H4C1, H2BC15 [SIGNOR]
- Nucleosome: H2AB2, H3Y2, H4C1, H2BC15 [SIGNOR]
- Nucleosome: H3Y2, H2AC7, H4C1, H2BC15 [SIGNOR]
- Nucleosome: H3Y2, H4C1, H2AZ2, H2BC15 [SIGNOR]
- Nucleosome: H3Y2, H4C1, H2AC6, H2BC15 [SIGNOR]
- Nucleosome: H3Y2, H4C1, H2AC1, H2BC15 [SIGNOR]
- Nucleosome: H2AC4, H4C1, H3C1, H2BC15 [SIGNOR]
- Nucleosome: H2AZ1, H4C1, H3C1, H2BC15 [SIGNOR]
- Nucleosome: H2AB1, H4C1, H3C1, H2BC15 [SIGNOR]
- Nucleosome: H2AB2, H4C1, H3C1, H2BC15 [SIGNOR]
- Nucleosome: H2AC7, H4C1, H3C1, H2BC15 [SIGNOR]
- Nucleosome: H4C1, H3C1, H2AZ2, H2BC15 [SIGNOR]
- Nucleosome: H4C1, H3C1, H2AC6, H2BC15 [SIGNOR]
- Nucleosome: H4C1, H3C1, H2AC1, H2BC15 [SIGNOR]
- Nucleosome: H2AX, H4C1, H3-3A, H2BC15 [SIGNOR]
- Nucleosome: H4C1, H3-3A, H2BC15, H2AJ [SIGNOR]
- Nucleosome: H2AC4, H4C1, H3-4, H2BC15 [SIGNOR]
- Nucleosome: H2AZ1, H4C1, H3-4, H2BC15 [SIGNOR]
- Nucleosome: H2AB1, H4C1, H3-4, H2BC15 [SIGNOR]
- Nucleosome: H2AB2, H4C1, H3-4, H2BC15 [SIGNOR]
- Nucleosome: H2AC7, H4C1, H3-4, H2BC15 [SIGNOR]
- Nucleosome: H4C1, H3-4, H2AZ2, H2BC15 [SIGNOR]
- Nucleosome: H4C1, H3-4, H2AC6, H2BC15 [SIGNOR]
- Nucleosome: H4C1, H3-4, H2AC1, H2BC15 [SIGNOR]
- Nucleosome: H2AC4, H4C1, H3-7, H2BC15 [SIGNOR]
- Nucleosome: H2AZ1, H4C1, H3-7, H2BC15 [SIGNOR]
- Nucleosome: H2AB1, H4C1, H3-7, H2BC15 [SIGNOR]
- Nucleosome: H2AB2, H4C1, H3-7, H2BC15 [SIGNOR]
- Nucleosome: H2AC7, H4C1, H3-7, H2BC15 [SIGNOR]
- Nucleosome: H4C1, H3-7, H2AZ2, H2BC15 [SIGNOR]
- Nucleosome: H4C1, H3-7, H2AC6, H2BC15 [SIGNOR]
- Nucleosome: H4C1, H3-7, H2AC1, H2BC15 [SIGNOR]
- Nucleosome: H2AC4, H4C1, H3-5, H2BC15 [SIGNOR]
- Nucleosome: H2AZ1, H4C1, H3-5, H2BC15 [SIGNOR]
- Nucleosome: H2AB1, H4C1, H3-5, H2BC15 [SIGNOR]
- Nucleosome: H2AB2, H4C1, H3-5, H2BC15 [SIGNOR]
- Nucleosome: H2AC7, H4C1, H3-5, H2BC15 [SIGNOR]
- Nucleosome: H4C1, H3-5, H2AZ2, H2BC15 [SIGNOR]
- Nucleosome: H4C1, H3-5, H2AC6, H2BC15 [SIGNOR]
- Nucleosome: H4C1, H3-5, H2AC1, H2BC15 [SIGNOR]
- Nucleosome: H2AX, H4C1, H3C15, H2BC15 [SIGNOR]
- Nucleosome: H4C1, H3C15, H2BC15, H2AJ [SIGNOR]
- Nucleosome: H2AC4, H3Y1, H4C1, H2BC14 [SIGNOR]
- Nucleosome: H2AZ1, H3Y1, H4C1, H2BC14 [SIGNOR]
- Nucleosome: H2AB1, H3Y1, H4C1, H2BC14 [SIGNOR]
- Nucleosome: H2AB2, H3Y1, H4C1, H2BC14 [SIGNOR]
- Nucleosome: H3Y1, H2AC7, H4C1, H2BC14 [SIGNOR]
- Nucleosome: H3Y1, H4C1, H2AZ2, H2BC14 [SIGNOR]
- Nucleosome: H3Y1, H4C1, H2AC6, H2BC14 [SIGNOR]
- Nucleosome: H3Y1, H4C1, H2AC1, H2BC14 [SIGNOR]
- Nucleosome: H2AC4, H3Y2, H4C1, H2BC14 [SIGNOR]
- Nucleosome: H2AZ1, H3Y2, H4C1, H2BC14 [SIGNOR]
- Nucleosome: H2AB1, H3Y2, H4C1, H2BC14 [SIGNOR]
- Nucleosome: H2AB2, H3Y2, H4C1, H2BC14 [SIGNOR]
- Nucleosome: H3Y2, H2AC7, H4C1, H2BC14 [SIGNOR]
- Nucleosome: H3Y2, H4C1, H2AZ2, H2BC14 [SIGNOR]
- Nucleosome: H3Y2, H4C1, H2AC6, H2BC14 [SIGNOR]
- Nucleosome: H3Y2, H4C1, H2AC1, H2BC14 [SIGNOR]
- Nucleosome: H2AC4, H4C1, H3C1, H2BC14 [SIGNOR]
- Nucleosome: H2AZ1, H4C1, H3C1, H2BC14 [SIGNOR]
- Nucleosome: H2AB1, H4C1, H3C1, H2BC14 [SIGNOR]
- Nucleosome: H2AB2, H4C1, H3C1, H2BC14 [SIGNOR]
- Nucleosome: H2AC7, H4C1, H3C1, H2BC14 [SIGNOR]
- Nucleosome: H4C1, H3C1, H2AZ2, H2BC14 [SIGNOR]
- Nucleosome: H4C1, H3C1, H2AC6, H2BC14 [SIGNOR]
- Nucleosome: H4C1, H3C1, H2AC1, H2BC14 [SIGNOR]
- Nucleosome: H2AX, H4C1, H3-3A, H2BC14 [SIGNOR]
- Nucleosome: H4C1, H3-3A, H2BC14, H2AJ [SIGNOR]
- Nucleosome: H2AC4, H4C1, H3-4, H2BC14 [SIGNOR]
- Nucleosome: H2AZ1, H4C1, H3-4, H2BC14 [SIGNOR]
- Nucleosome: H2AB1, H4C1, H3-4, H2BC14 [SIGNOR]
- Nucleosome: H2AB2, H4C1, H3-4, H2BC14 [SIGNOR]
- Nucleosome: H2AC7, H4C1, H3-4, H2BC14 [SIGNOR]
- Nucleosome: H4C1, H3-4, H2AZ2, H2BC14 [SIGNOR]
- Nucleosome: H4C1, H3-4, H2AC6, H2BC14 [SIGNOR]
- Nucleosome: H4C1, H3-4, H2AC1, H2BC14 [SIGNOR]
- Nucleosome: H2AC4, H4C1, H3-7, H2BC14 [SIGNOR]
- Nucleosome: H2AZ1, H4C1, H3-7, H2BC14 [SIGNOR]
- Nucleosome: H2AB1, H4C1, H3-7, H2BC14 [SIGNOR]
- Nucleosome: H2AB2, H4C1, H3-7, H2BC14 [SIGNOR]
- Nucleosome: H2AC7, H4C1, H3-7, H2BC14 [SIGNOR]
- Nucleosome: H4C1, H3-7, H2AZ2, H2BC14 [SIGNOR]
- Nucleosome: H4C1, H3-7, H2AC6, H2BC14 [SIGNOR]
- Nucleosome: H4C1, H3-7, H2AC1, H2BC14 [SIGNOR]
- Nucleosome: H2AC4, H4C1, H3-5, H2BC14 [SIGNOR]
- Nucleosome: H2AZ1, H4C1, H3-5, H2BC14 [SIGNOR]
- Nucleosome: H2AB1, H4C1, H3-5, H2BC14 [SIGNOR]
- Nucleosome: H2AB2, H4C1, H3-5, H2BC14 [SIGNOR]
- Nucleosome: H2AC7, H4C1, H3-5, H2BC14 [SIGNOR]
- Nucleosome: H4C1, H3-5, H2AZ2, H2BC14 [SIGNOR]
- Nucleosome: H4C1, H3-5, H2AC6, H2BC14 [SIGNOR]
- Nucleosome: H4C1, H3-5, H2AC1, H2BC14 [SIGNOR]
- Nucleosome: H2AX, H4C1, H3C15, H2BC14 [SIGNOR]
- Nucleosome: H4C1, H3C15, H2BC14, H2AJ [SIGNOR]
- Nucleosome: H2AC4, H3Y1, H4C1, H2BC13 [SIGNOR]
- Nucleosome: H2AZ1, H3Y1, H4C1, H2BC13 [SIGNOR]
- Nucleosome: H2AB1, H3Y1, H4C1, H2BC13 [SIGNOR]
- Nucleosome: H2AB2, H3Y1, H4C1, H2BC13 [SIGNOR]
- Nucleosome: H3Y1, H2AC7, H4C1, H2BC13 [SIGNOR]
- Nucleosome: H3Y1, H4C1, H2AZ2, H2BC13 [SIGNOR]
- Nucleosome: H3Y1, H4C1, H2AC6, H2BC13 [SIGNOR]
- Nucleosome: H3Y1, H4C1, H2AC1, H2BC13 [SIGNOR]
- Nucleosome: H2AC4, H3Y2, H4C1, H2BC13 [SIGNOR]
- Nucleosome: H2AZ1, H3Y2, H4C1, H2BC13 [SIGNOR]
- Nucleosome: H2AB1, H3Y2, H4C1, H2BC13 [SIGNOR]
- Nucleosome: H2AB2, H3Y2, H4C1, H2BC13 [SIGNOR]
- Nucleosome: H3Y2, H2AC7, H4C1, H2BC13 [SIGNOR]
- Nucleosome: H3Y2, H4C1, H2AZ2, H2BC13 [SIGNOR]
- Nucleosome: H3Y2, H4C1, H2AC6, H2BC13 [SIGNOR]
- Nucleosome: H3Y2, H4C1, H2AC1, H2BC13 [SIGNOR]
- Nucleosome: H2AC4, H4C1, H3C1, H2BC13 [SIGNOR]
- Nucleosome: H2AZ1, H4C1, H3C1, H2BC13 [SIGNOR]
- Nucleosome: H2AB1, H4C1, H3C1, H2BC13 [SIGNOR]
- Nucleosome: H2AB2, H4C1, H3C1, H2BC13 [SIGNOR]
- Nucleosome: H2AC7, H4C1, H3C1, H2BC13 [SIGNOR]
- Nucleosome: H4C1, H3C1, H2AZ2, H2BC13 [SIGNOR]
- Nucleosome: H4C1, H3C1, H2AC6, H2BC13 [SIGNOR]
- Nucleosome: H4C1, H3C1, H2AC1, H2BC13 [SIGNOR]
- Nucleosome: H2AX, H4C1, H3-3A, H2BC13 [SIGNOR]
- Nucleosome: H4C1, H3-3A, H2BC13, H2AJ [SIGNOR]
- Nucleosome: H2AC4, H4C1, H3-4, H2BC13 [SIGNOR]
- Nucleosome: H2AZ1, H4C1, H3-4, H2BC13 [SIGNOR]
- Nucleosome: H2AB1, H4C1, H3-4, H2BC13 [SIGNOR]
- Nucleosome: H2AB2, H4C1, H3-4, H2BC13 [SIGNOR]
- Nucleosome: H2AC7, H4C1, H3-4, H2BC13 [SIGNOR]
- Nucleosome: H4C1, H3-4, H2AZ2, H2BC13 [SIGNOR]
- Nucleosome: H4C1, H3-4, H2AC6, H2BC13 [SIGNOR]
- Nucleosome: H4C1, H3-4, H2AC1, H2BC13 [SIGNOR]
- Nucleosome: H2AC4, H4C1, H3-7, H2BC13 [SIGNOR]
- Nucleosome: H2AZ1, H4C1, H3-7, H2BC13 [SIGNOR]
- Nucleosome: H2AB1, H4C1, H3-7, H2BC13 [SIGNOR]
- Nucleosome: H2AB2, H4C1, H3-7, H2BC13 [SIGNOR]
- Nucleosome: H2AC7, H4C1, H3-7, H2BC13 [SIGNOR]
- Nucleosome: H4C1, H3-7, H2AZ2, H2BC13 [SIGNOR]
- Nucleosome: H4C1, H3-7, H2AC6, H2BC13 [SIGNOR]
- Nucleosome: H4C1, H3-7, H2AC1, H2BC13 [SIGNOR]
- Nucleosome: H2AC4, H4C1, H3-5, H2BC13 [SIGNOR]
- Nucleosome: H2AZ1, H4C1, H3-5, H2BC13 [SIGNOR]
- Nucleosome: H2AB1, H4C1, H3-5, H2BC13 [SIGNOR]
- Nucleosome: H2AB2, H4C1, H3-5, H2BC13 [SIGNOR]
- Nucleosome: H2AC7, H4C1, H3-5, H2BC13 [SIGNOR]
- Nucleosome: H4C1, H3-5, H2AZ2, H2BC13 [SIGNOR]
- Nucleosome: H4C1, H3-5, H2AC6, H2BC13 [SIGNOR]
- Nucleosome: H4C1, H3-5, H2AC1, H2BC13 [SIGNOR]
- Nucleosome: H2AX, H4C1, H3C15, H2BC13 [SIGNOR]
- Nucleosome: H4C1, H3C15, H2BC13, H2AJ [SIGNOR]
- Nucleosome: H2BK1, H2AC11, H4C1, H3-3A [SIGNOR]
- Nucleosome: H2BK1, H4C1, H3-3A, H2AC20 [SIGNOR]
- Nucleosome: H2BK1, H4C1, H3-3A, H2AC18 [SIGNOR]
- Nucleosome: H2BK1, H4C1, H3-3A, H2AC25 [SIGNOR]
- Nucleosome: H2BK1, H4C1, H3-3A, H2AC21 [SIGNOR]
- Nucleosome: H2BK1, H4C1, H3-3A, H2AC12 [SIGNOR]
- Nucleosome: H2BK1, H4C1, H3-3A, H2AC14 [SIGNOR]
- Nucleosome: H2BK1, H2AC11, H4C1, H3C15 [SIGNOR]
- Nucleosome: H2BK1, H4C1, H2AC20, H3C15 [SIGNOR]
- Nucleosome: H2BK1, H4C1, H2AC18, H3C15 [SIGNOR]
- Nucleosome: H2BK1, H4C1, H3C15, H2AC25 [SIGNOR]
- Nucleosome: H2BK1, H4C1, H3C15, H2AC21 [SIGNOR]
- Nucleosome: H2BK1, H4C1, H3C15, H2AC12 [SIGNOR]
- Nucleosome: H2BK1, H4C1, H3C15, H2AC14 [SIGNOR]
- Nucleosome: H2BC12, H2AC11, H3Y1, H4C1 [SIGNOR]
- Nucleosome: H2BC12, H3Y1, H4C1, H2AC20 [SIGNOR]
- Nucleosome: H2BC12, H3Y1, H4C1, H2AC18 [SIGNOR]
- Nucleosome: H2BC12, H3Y1, H4C1, H2AC25 [SIGNOR]
- Nucleosome: H2BC12, H3Y1, H4C1, H2AC21 [SIGNOR]
- Nucleosome: H2BC12, H3Y1, H4C1, H2AC12 [SIGNOR]
- Nucleosome: H2BC12, H3Y1, H4C1, H2AC14 [SIGNOR]
- Nucleosome: H2BC12, H2AC11, H3Y2, H4C1 [SIGNOR]
- Nucleosome: H2BC12, H3Y2, H4C1, H2AC20 [SIGNOR]
- Nucleosome: H2BC12, H3Y2, H4C1, H2AC18 [SIGNOR]
- Nucleosome: H2BC12, H3Y2, H4C1, H2AC25 [SIGNOR]
- Nucleosome: H2BC12, H3Y2, H4C1, H2AC21 [SIGNOR]
- Nucleosome: H2BC12, H3Y2, H4C1, H2AC12 [SIGNOR]
- Nucleosome: H2BC12, H3Y2, H4C1, H2AC14 [SIGNOR]
- Nucleosome: H2BC12, H2AC11, H4C1, H3C1 [SIGNOR]
- Nucleosome: H2BC12, H4C1, H3C1, H2AC20 [SIGNOR]
- Nucleosome: H2BC12, H4C1, H3C1, H2AC18 [SIGNOR]
- Nucleosome: H2BC12, H4C1, H3C1, H2AC25 [SIGNOR]
- Nucleosome: H2BC12, H4C1, H3C1, H2AC21 [SIGNOR]
- Nucleosome: H2BC12, H4C1, H3C1, H2AC12 [SIGNOR]
- Nucleosome: H2BC12, H4C1, H3C1, H2AC14 [SIGNOR]
- Nucleosome: H2BC12, H2AC4, H4C1, H3-3A [SIGNOR]
- Nucleosome: H2BC12, H2AZ1, H4C1, H3-3A [SIGNOR]
- Nucleosome: H2BC12, H2AB1, H4C1, H3-3A [SIGNOR]
- Nucleosome: H2BC12, H2AB2, H4C1, H3-3A [SIGNOR]
- Nucleosome: H2BC12, H2AC7, H4C1, H3-3A [SIGNOR]
- Nucleosome: H2BC12, H4C1, H3-3A, H2AZ2 [SIGNOR]
- Nucleosome: H2BC12, H4C1, H3-3A, H2AC6 [SIGNOR]
- Nucleosome: H2BC12, H4C1, H3-3A, H2AC1 [SIGNOR]
- Nucleosome: H2BC12, H2AC11, H4C1, H3-4 [SIGNOR]
- Nucleosome: H2BC12, H4C1, H3-4, H2AC20 [SIGNOR]
- Nucleosome: H2BC12, H4C1, H3-4, H2AC18 [SIGNOR]
- Nucleosome: H2BC12, H4C1, H3-4, H2AC25 [SIGNOR]
- Nucleosome: H2BC12, H4C1, H3-4, H2AC21 [SIGNOR]
- Nucleosome: H2BC12, H4C1, H3-4, H2AC12 [SIGNOR]
- Nucleosome: H2BC12, H4C1, H3-4, H2AC14 [SIGNOR]
- Nucleosome: H2BC12, H2AC11, H4C1, H3-7 [SIGNOR]
- Nucleosome: H2BC12, H4C1, H2AC20, H3-7 [SIGNOR]
- Nucleosome: H2BC12, H4C1, H3-7, H2AC18 [SIGNOR]
- Nucleosome: H2BC12, H4C1, H3-7, H2AC25 [SIGNOR]
- Nucleosome: H2BC12, H4C1, H3-7, H2AC21 [SIGNOR]
- Nucleosome: H2BC12, H4C1, H3-7, H2AC12 [SIGNOR]
- Nucleosome: H2BC12, H4C1, H3-7, H2AC14 [SIGNOR]
- Nucleosome: H2BC12, H2AC11, H4C1, H3-5 [SIGNOR]
- Nucleosome: H2BC12, H4C1, H2AC20, H3-5 [SIGNOR]
- Nucleosome: H2BC12, H4C1, H2AC18, H3-5 [SIGNOR]
- Nucleosome: H2BC12, H4C1, H3-5, H2AC25 [SIGNOR]
- Nucleosome: H2BC12, H4C1, H3-5, H2AC21 [SIGNOR]
- Nucleosome: H2BC12, H4C1, H3-5, H2AC12 [SIGNOR]
- Nucleosome: H2BC12, H4C1, H3-5, H2AC14 [SIGNOR]
- Nucleosome: H2BC12, H2AZ1, H4C1, H3C15 [SIGNOR]
- Nucleosome: H2BC12, H2AB1, H4C1, H3C15 [SIGNOR]
- Nucleosome: H2BC12, H2AB2, H4C1, H3C15 [SIGNOR]
- Nucleosome: H2BC12, H2AC7, H4C1, H3C15 [SIGNOR]
- Nucleosome: H2BC12, H4C1, H3C15, H2AZ2 [SIGNOR]
- Nucleosome: H2BC12, H4C1, H3C15, H2AC6 [SIGNOR]
- Nucleosome: H2BC12, H4C1, H3C15, H2AC1 [SIGNOR]
- Nucleosome: H2BC11, H2AC11, H3Y1, H4C1 [SIGNOR]
- Nucleosome: H2BC11, H3Y1, H4C1, H2AC20 [SIGNOR]
- Nucleosome: H2BC11, H3Y1, H4C1, H2AC18 [SIGNOR]
- Nucleosome: H2BC11, H3Y1, H4C1, H2AC25 [SIGNOR]
- Nucleosome: H2BC11, H3Y1, H4C1, H2AC21 [SIGNOR]
- Nucleosome: H2BC11, H3Y1, H4C1, H2AC12 [SIGNOR]
- Nucleosome: H2BC11, H3Y1, H4C1, H2AC14 [SIGNOR]
- Nucleosome: H2BC11, H2AC11, H3Y2, H4C1 [SIGNOR]
- Nucleosome: H2BC11, H3Y2, H4C1, H2AC20 [SIGNOR]
- Nucleosome: H2BC11, H3Y2, H4C1, H2AC18 [SIGNOR]
- Nucleosome: H2BC11, H3Y2, H4C1, H2AC25 [SIGNOR]
- Nucleosome: H2BC11, H3Y2, H4C1, H2AC21 [SIGNOR]
- Nucleosome: H2BC11, H3Y2, H4C1, H2AC12 [SIGNOR]
- Nucleosome: H2BC11, H3Y2, H4C1, H2AC14 [SIGNOR]
- Nucleosome: H2BC11, H4C1, H3C1, H2AC20 [SIGNOR]
- Nucleosome: H2BC11, H4C1, H3C1, H2AC18 [SIGNOR]
- Nucleosome: H2BC11, H4C1, H3C1, H2AC25 [SIGNOR]
- Nucleosome: H2BC11, H4C1, H3C1, H2AC21 [SIGNOR]
- Nucleosome: H2BC11, H4C1, H3C1, H2AC12 [SIGNOR]
- Nucleosome: H2BC11, H4C1, H3C1, H2AC14 [SIGNOR]
- Nucleosome: H2BC11, H2AB1, H4C1, H3-3A [SIGNOR]
- Nucleosome: H2BC11, H2AB2, H4C1, H3-3A [SIGNOR]
- Nucleosome: H2BC11, H2AC7, H4C1, H3-3A [SIGNOR]
- Nucleosome: H2BC11, H4C1, H3-3A, H2AZ2 [SIGNOR]
- Nucleosome: H2BC11, H4C1, H3-3A, H2AC6 [SIGNOR]
- Nucleosome: H2BC11, H4C1, H3-3A, H2AC1 [SIGNOR]
- Nucleosome: H2BC11, H2AC11, H4C1, H3-4 [SIGNOR]
- Nucleosome: H2BC11, H4C1, H3-4, H2AC20 [SIGNOR]
- Nucleosome: H2BC11, H4C1, H3-4, H2AC18 [SIGNOR]
- Nucleosome: H2BC11, H4C1, H3-4, H2AC25 [SIGNOR]
- Nucleosome: H2BC11, H4C1, H3-4, H2AC21 [SIGNOR]
- Nucleosome: H2BC11, H4C1, H3-4, H2AC12 [SIGNOR]
- Nucleosome: H2BC11, H4C1, H3-4, H2AC14 [SIGNOR]
- Nucleosome: H2BC11, H2AC11, H4C1, H3-7 [SIGNOR]
- Nucleosome: H2BC11, H4C1, H2AC20, H3-7 [SIGNOR]
- Nucleosome: H2BC11, H4C1, H3-7, H2AC18 [SIGNOR]
- Nucleosome: H2BC11, H4C1, H3-7, H2AC25 [SIGNOR]
- Nucleosome: H2BC11, H4C1, H3-7, H2AC21 [SIGNOR]
- Nucleosome: H2BC11, H4C1, H3-7, H2AC12 [SIGNOR]
- Nucleosome: H2BC11, H4C1, H3-7, H2AC14 [SIGNOR]
- Nucleosome: H2BC11, H2AC11, H4C1, H3-5 [SIGNOR]
- Nucleosome: H2BC11, H4C1, H2AC20, H3-5 [SIGNOR]
- Nucleosome: H2BC11, H4C1, H2AC18, H3-5 [SIGNOR]
- Nucleosome: H2BC11, H4C1, H3-5, H2AC25 [SIGNOR]
- Nucleosome: H2BC11, H4C1, H3-5, H2AC21 [SIGNOR]
- Nucleosome: H2BC11, H4C1, H3-5, H2AC12 [SIGNOR]
- Nucleosome: H2BC11, H4C1, H3-5, H2AC14 [SIGNOR]
- Nucleosome: H2BC11, H2AZ1, H4C1, H3C15 [SIGNOR]
- Nucleosome: H2BC11, H2AB1, H4C1, H3C15 [SIGNOR]
- Nucleosome: H2BC11, H2AB2, H4C1, H3C15 [SIGNOR]
- Nucleosome: H2BC11, H2AC7, H4C1, H3C15 [SIGNOR]
- Nucleosome: H2BC11, H4C1, H3C15, H2AZ2 [SIGNOR]
- Nucleosome: H2BC11, H4C1, H3C15, H2AC6 [SIGNOR]
- Nucleosome: H2BC11, H4C1, H3C15, H2AC1 [SIGNOR]
- Nucleosome: H2AC11, H2BW2, H4C1, H3-3A [SIGNOR]
- Nucleosome: H2BW2, H4C1, H3-3A, H2AC20 [SIGNOR]
- Nucleosome: H2BW2, H4C1, H3-3A, H2AC18 [SIGNOR]
- Nucleosome: H2BW2, H4C1, H3-3A, H2AC25 [SIGNOR]
- Nucleosome: H2BW2, H4C1, H3-3A, H2AC21 [SIGNOR]
- Nucleosome: H2BW2, H4C1, H3-3A, H2AC12 [SIGNOR]
- Nucleosome: H2BW2, H4C1, H3-3A, H2AC14 [SIGNOR]
- Nucleosome: H2AC11, H2BW2, H4C1, H3C15 [SIGNOR]
- Nucleosome: H2BW2, H4C1, H2AC20, H3C15 [SIGNOR]
- Nucleosome: H2BW2, H4C1, H2AC18, H3C15 [SIGNOR]
- Nucleosome: H2BW2, H4C1, H3C15, H2AC25 [SIGNOR]
- Nucleosome: H2BW2, H4C1, H3C15, H2AC21 [SIGNOR]
- Nucleosome: H2BW2, H4C1, H3C15, H2AC12 [SIGNOR]
- Nucleosome: H2BW2, H4C1, H3C15, H2AC14 [SIGNOR]
- Nucleosome: H2AC11, H3Y1, H2BC17, H4C1 [SIGNOR]
- Nucleosome: H3Y1, H2BC17, H4C1, H2AC20 [SIGNOR]
- Nucleosome: H3Y1, H2BC17, H4C1, H2AC18 [SIGNOR]
- Nucleosome: H3Y1, H2BC17, H4C1, H2AC25 [SIGNOR]
- Nucleosome: H3Y1, H2BC17, H4C1, H2AC21 [SIGNOR]
- Nucleosome: H3Y1, H2BC17, H4C1, H2AC12 [SIGNOR]
- Nucleosome: H3Y1, H2BC17, H4C1, H2AC14 [SIGNOR]
- Nucleosome: H2AC11, H3Y2, H2BC17, H4C1 [SIGNOR]
- Nucleosome: H3Y2, H2BC17, H4C1, H2AC20 [SIGNOR]
- Nucleosome: H3Y2, H2BC17, H4C1, H2AC18 [SIGNOR]
- Nucleosome: H3Y2, H2BC17, H4C1, H2AC25 [SIGNOR]
- Nucleosome: H3Y2, H2BC17, H4C1, H2AC21 [SIGNOR]
- Nucleosome: H3Y2, H2BC17, H4C1, H2AC12 [SIGNOR]
- Nucleosome: H3Y2, H2BC17, H4C1, H2AC14 [SIGNOR]
- Nucleosome: H2AC11, H2BC17, H4C1, H3C1 [SIGNOR]
- Nucleosome: H2BC17, H4C1, H3C1, H2AC20 [SIGNOR]
- Nucleosome: H2BC17, H4C1, H3C1, H2AC18 [SIGNOR]
- Nucleosome: H2BC17, H4C1, H3C1, H2AC25 [SIGNOR]
- Nucleosome: H2BC17, H4C1, H3C1, H2AC21 [SIGNOR]
- Nucleosome: H2BC17, H4C1, H3C1, H2AC12 [SIGNOR]
- Nucleosome: H2BC17, H4C1, H3C1, H2AC14 [SIGNOR]
- Nucleosome: H2AC4, H2BC17, H4C1, H3-3A [SIGNOR]
- Nucleosome: H2AZ1, H2BC17, H4C1, H3-3A [SIGNOR]
- Nucleosome: H2AB1, H2BC17, H4C1, H3-3A [SIGNOR]
- Nucleosome: H2AB2, H2BC17, H4C1, H3-3A [SIGNOR]
- Nucleosome: H2AC7, H2BC17, H4C1, H3-3A [SIGNOR]
- Nucleosome: H2BC17, H4C1, H3-3A, H2AZ2 [SIGNOR]
- Nucleosome: H2BC17, H4C1, H3-3A, H2AC6 [SIGNOR]
- Nucleosome: H2BC17, H4C1, H3-3A, H2AC1 [SIGNOR]
- Nucleosome: H2AC11, H2BC17, H4C1, H3-4 [SIGNOR]
- Nucleosome: H2BC17, H4C1, H3-4, H2AC20 [SIGNOR]
- Nucleosome: H2BC17, H4C1, H3-4, H2AC18 [SIGNOR]
- Nucleosome: H2BC17, H4C1, H3-4, H2AC25 [SIGNOR]
- Nucleosome: H2BC17, H4C1, H3-4, H2AC21 [SIGNOR]
- Nucleosome: H2BC17, H4C1, H3-4, H2AC12 [SIGNOR]
- Nucleosome: H2BC17, H4C1, H3-4, H2AC14 [SIGNOR]
- Nucleosome: H2AC11, H2BC17, H4C1, H3-7 [SIGNOR]
- Nucleosome: H2BC17, H4C1, H2AC20, H3-7 [SIGNOR]
- Nucleosome: H2BC17, H4C1, H3-7, H2AC18 [SIGNOR]
- Nucleosome: H2BC17, H4C1, H3-7, H2AC25 [SIGNOR]
- Nucleosome: H2BC17, H4C1, H3-7, H2AC21 [SIGNOR]
- Nucleosome: H2BC17, H4C1, H3-7, H2AC12 [SIGNOR]
- Nucleosome: H2BC17, H4C1, H3-7, H2AC14 [SIGNOR]
- Nucleosome: H2AC11, H2BC17, H4C1, H3-5 [SIGNOR]
- Nucleosome: H2BC17, H4C1, H2AC20, H3-5 [SIGNOR]
- Nucleosome: H2BC17, H4C1, H2AC18, H3-5 [SIGNOR]
- Nucleosome: H2BC17, H4C1, H3-5, H2AC25 [SIGNOR]
- Nucleosome: H2BC17, H4C1, H3-5, H2AC21 [SIGNOR]
- Nucleosome: H2BC17, H4C1, H3-5, H2AC12 [SIGNOR]